# APOB-LDLR signaling
KEGG network variation map nt06320, Homo sapiens
Category: Pathway view; Endocrine system

Members
* Vesicular uptake of lipoproteins (N00332): APOB -> LDLR == LDLRAP1
* PCSK9-mediated LDLR degradation (N00336): PCSK9 -| LDLR

Diseases
* Hyperlipidemia (H01635)
